GUCY1B1 (Homo sapiens): relations recorded in Recon X
The pairs below are inferred automatically from reactions and complexes. Any citations are for those, not for the pair itself.

GUCY1B1 catalyses a step that follows the step catalysed by ALDH1A3 [PMID 1352257, 7601467, 7761400, 7777544, 7954658, 8838319 and 9 more]; ALDH3A1 [PMID 1352257, 7601467, 7761400, 7777544, 7954658, 8838319 and 9 more]; ALDH3B1 [PMID 1352257, 7601467, 7761400, 7777544, 7954658, 8838319 and 9 more]; ALDH3B2 [PMID 1352257, 7601467, 7761400, 7777544, 7954658, 8838319 and 9 more]; ITPA [PMID 1352257, 7601467, 7761400, 7777544, 7954658, 8838319 and 9 more]; NME1 [PMID 1352257, 7601467, 7761400, 7777544, 7954658, 8838319 and 9 more]; NME2 [PMID 1352257, 7601467, 7761400, 7777544, 7954658, 8838319 and 9 more]; NME3 [PMID 1352257, 7601467, 7761400, 7777544, 7954658, 8838319 and 8 more]; NME6 [PMID 1352257, 7601467, 7761400, 7777544, 7954658, 8838319 and 8 more].
GUCY1B1 catalyses a step that precedes the step catalysed by ABCC4 [PMID 1352257, 7601467, 7761400, 7777544, 7954658, 8838319 and 15 more]; PDE10A [PMID 1352257, 1356371, 7601467, 7761400, 7777544, 7954658 and 31 more]; PDE11A [PMID 1352257, 1356371, 7601467, 7761400, 7777544, 7954658 and 31 more]; PDE1B [PMID 1352257, 1356371, 7601467, 7761400, 7777544, 7954658 and 31 more]; PDE1C [PMID 1352257, 7601467, 7761400, 7777544, 7954658, 8786098 and 24 more]; PDE3A [PMID 1352257, 7601467, 7761400, 7777544, 7954658, 8786098 and 24 more]; PDE5A [PMID 1352257, 1356371, 7601467, 7761400, 7777544, 7954658 and 31 more]; PDE6A [PMID 1352257, 1356371, 1720239, 1722240, 2155175, 2161380 and 43 more]; PDE6B [PMID 1352257, 1356371, 1720239, 1722240, 2155175, 2161380 and 43 more]; PDE6C [PMID 1352257, 7601467, 7761400, 7777544, 7954658, 8786098 and 24 more]; PDE6D [PMID 1352257, 7601467, 7761400, 7777544, 7954658, 8786098 and 24 more]; PDE6G [PMID 1352257, 1356371, 1720239, 1722240, 2155175, 2161380 and 43 more]; PDE6H [PMID 1352257, 7601467, 7761400, 7777544, 7954658, 8786098 and 24 more].
GUCY1B1 controls consumption of GTP(4-) [PMID 1352257, 1356371, 7601467, 7761400, 7777544, 7954658 and 13 more].
GUCY1B1 controls production of 3',5'-cyclic GMP(1-) [PMID 1352257, 7601467, 7761400, 7777544, 7954658, 8838319 and 8 more].
GUCY1B1 is in a complex with GUCY1A1 [PMID 1683630, 2466984, 14681455, 23505436]; GUCY1A2 [PMID 1683630, 2466984, 14681455, 23505436].